Category: Saliva
Organism: Homo sapiens
Source: Exocarta, tissue

Members (436):
2, A2ML1, ABHD14B, ACTA1, ACTB, ACTN1, ACTN4, ACTR2, ADAMTS3, ADGRG2, AEBP1, AGRN, AHNAK, AKR1A1, ALB, ALDH1A1, ALDOA, AMY1A, AMY1B, AMY1C, AMY2A, ANGPT1, ANGPTL1, ANO1, ANO6, ANPEP, ANXA1, ANXA2, ANXA4, ANXA5, ANXA6, ANXA7, APLP2, APOA1, APOA2, APP, AQP5, ARF1, ARHGAP23, ATP1A1, ATP5F1B, ATP6AP2, ATP6V0A4, ATP6V0D1, ATP6V1A, ATP6V1B1, ATP6V1B2, ATP6V1D, ATP6V1E1, ATP6V1F
ATP6V1H, AZGP1, B2M, B3GAT3, B4GALT1, B4GALT3, BLOC1S5, BMP3, BPIFA2, BPIFB1, BROX, C1GALT1C1, C1QTNF1, C1QTNF3, C4B, C5orf46, CA6, CAB39, CALM1, CALM2, CALM3, CALR, CANX, CAP1, CAPN1, CAPN2, CAPNS1, CAPZB, CARMIL1, CBR1, CCL28, CD14, CD44, CD55, CD59, CD63, CD81, CD82, CD9, CDC42, CEACAM1, CES3, CFL1, CHID1, CHST14, CLCA4, CLTC, CLU, CNP, COL18A1
COL6A1, COL6A2, COPA, CORO1B, CPD, CPNE3, CRISPLD1, CRNN, CST3, CST4, CST5, CSTB, CTNNB1, CTNND1, CTSB, CTSC, CYB5R1, DAG1, DDR1, DDX23, DDX3X, DEFA1B, DMBT1, DNAJB9, DNAJC3, DOP1B, DPP4, DSC2, DSG2, DSP, DUOX2, DYNC1H1, ECM1, EEF1A1, EEF2, EFEMP2, EHD1, EIF4G1, ELAPOR1, ENO1, ENPP3, EPS8L2, ERAP1, ERP44, ESD, EVPL, EXT2, F11R, FAM20A, FAM20C
FAM3B, FAT2, FOLH1, FOLR1, FURIN, FUT2, FUT3, FUT6, FUT8, FXYD3, GAL3ST4, GALNT4, GANAB, GAPDH, GBP6, GCNT3, GDI2, GLRX, GMDS, GNA11, GNAI2, GNAQ, GNAS, GNB1, GNB2, GNPDA1, GNPTG, GOT1, GPC1, GPC4, GPI, GPRC5A, GPRC5B, GPX3, GSN, GSTK1, GSTP1, H2AC18, H2AC4, H2BC21, H3C15, H4C4, HLA-A, HLA-B, HLA-DRA, HLA-DRB5, HSP90AA1, HSP90B1, HSPA13, HSPA1A
HSPA1B, HSPA5, HSPA6, HSPA8, HSPB1, HSPG2, HTRA1, HYOU1, IGHA1, IGHA2, IGHG1, IGHM, IGKC, IGKV1-5, IGKV3-20, IGKV3D-15, IGKV4-1, IGLV1-44, IGLV2-11, IGSF8, IQGAP1, IST1, ITGB4, ITM2B, ITM2C, IVL, JCHAIN, JUP, KPRP, KRT1, KRT10, KRT12, KRT13, KRT14, KRT15, KRT16, KRT17, KRT18, KRT19, KRT2, KRT4, KRT5, KRT6A, KRT6B, KRT73, KRT78, KRT79, KRT8, KRT9, LAMA4
LAMA5, LAMB2, LAMC1, LGALS3, LGALS3BP, LGALS7B, LHFPL2, LMAN1, LOXL4, LPO, LRRC26, LSR, LTBP3, LTF, LYZ, MAN1A2, MAN2A1, MELTF, MEST, METRNL, MFGE8, MGAT1, MGAT4A, MGP, MOGS, MSN, MUC1, MUC16, MUC4, MUC5AC, MUC7, MVP, MYH9, MYO1B, MYO1C, MYO1D, NCCRP1, NDRG2, NEU1, NHERF1, NIBAN1, NME1, NME2, NPNT, NUCB1, NUCB2, NUDT9, NXPE4, OLFM4, OS9
P4HB, PAM, PARK7, PCDHGB5, PDCD6IP, PDGFC, PDIA3, PEBP1, PFKL, PGK1, PHGDH, PIGR, PIP, PKM, PLCB1, PLD3, PLEC, PLG, PLOD1, PLOD2, PLOD3, PLTP, PON3, PPIA, PPIB, PPL, PPM1L, PPP1CB, PRDX1, PRDX2, PRDX4, PRDX5, PRELP, PROM1, PROM2, PRR27, PRSS23, PRSS8, PTPRF, RAB22A, RAB27B, RAB5C, RACGAP1, RALA, RAP1B, RARRES1, RDX, RHOC, RIPOR1, RNPEP
RPS27A, S100A11, S100A14, S100A16, S100A6, S100A8, S100A9, SAA1, SAA2, SBSN, SCGB3A1, SCPEP1, SDC4, SDCBP, SDF4, SELENOP, SEMA3G, SFRP1, SLC12A2, SLC15A2, SLC20A2, SLC26A9, SLC37A2, SLC3A2, SLC5A5, SLC6A14, SLC9A1, SLK, SLPI, SPRR3, SRPRA, ST3GAL1, ST3GAL6, STAU1, STXBP2, TACSTD2, TAGLN2, TGFBI, TGFBR3, TGM1, TGM3, THBS1, THSD4, TINAGL1, TM9SF2, TMEM109, TMEM59, TMPRSS11B, TMPRSS2, TNFSF10
TNFSF12, TNFSF13, TOR1A, TOR1B, TOR3A, TPI1, TPRG1L, TSPAN6, TTC17, TUBA1A, TUBA4A, TUBB, TWF2, TXNDC16, TXNDC5, UBA1, UBB, UBC, UGGT1, UXS1, VAT1, VPS28, VPS4A, VTA1, VTN, VWA1, VWA2, WDR1, YES1, YWHAB, YWHAE, YWHAG, YWHAH, YWHAQ, YWHAZ, ZG16B